Candidate Homo sapiens genes, from OCR of the figure and alias matching: SLC33A1, AGTR2, ACE

Caption: Schematic overview of the effects of oxysterols on brain RAS. Angiotensinogen (AGT) is mainly synthesized by astrocytes but also by neurons. AngI is generated from AGT by renin, and subsequently converted to AngII by ACE. Activation of AT1R by AngII results in increased activity of the JAK/STAT pathway. Oxysterols (24S-OH and 27-OH) enhance the expressions of AGT and AT1R and decrease renin expression in a LXRβ-dependent manner. Oxysterols (24S-OH and 27-OH) increase ACE expression by a mechanism that was inhibited by 22(S)-OH but not by LXRβ knockdown. A conversion of AngI to AngII independently of ACE is also possible involving chymase, cathepsin D, and chymotrypsin-like angiotensin-generating enzymes (). Modulation of RAS by oxysterols could contribute to the physiological roles of this system in the brain. However, a chronic increase of 27-OH (as seen in AD and other neurodegenerative disorders) would result in an overactivation of AT1R, which has been reported to lead to vasoconstriction, oxidative stress, ischemic brain damage, and several metabolic disorders ().
Paper: Side Chain-oxidized Oxysterols Regulate the Brain Renin-Angiotensin System through a Liver X Receptor-dependent Mechanism. Laura Mateos, et al. J Biol Chem. 2011 Jul 22;286(29):25574-25585. PMC3138324, FIGURE 8
Pathway figure: Schematic overview of the effects of oxysterols on brain RAS
